ACSM6 (Homo sapiens): relations recorded in HumanCyc
The pairs below are inferred automatically from reactions and complexes. Any citations are for those, not for the pair itself.

ACSM6 catalyses a step that follows the step catalysed by AANAT [PMID 10722724, 13084583]; ABHD5; ACAA1; ACAT1 [PMID 17371050]; ACAT2 [PMID 15733928]; ACOT1 [PMID 16940157]; ACOT12; ACOT2 [PMID 16940157]; ACOT4 [PMID 16940157]; ACOT7; ACOT8; ACOT9; AGPAT1 [PMID 838734]; AGPAT2; AGPAT3; AGPAT4; AGPAT5; ALAS1 [PMID 2095458]; ALAS2 [PMID 2095458]; AWAT1; AWAT2; BAAT; CERS1 [PMID 9872981]; CERS2 [PMID 18165233, 20110363]; CERS3 [PMID 22038835].
ACSM6 catalyses a step that follows the step catalysed by CERS4 [PMID 12912983]; CERS5 [PMID 16100120]; CERS6 [PMID 15823095, 25295788]; CHAT; CLYBL [PMID 24334609]; COASY [PMID 11923312]; CPT1A [PMID 29425493]; CPT1B [PMID 9344464]; CPT1C; CPT2 [PMID 1528846]; CRAT [PMID 12526798]; CROT [PMID 10486279]; DGAT1; DGAT2; DLAT [PMID 2198287]; ELOVL1 [PMID 23689133]; ELOVL2 [PMID 12371743]; ELOVL4 [PMID 18329855]; ELOVL6 [PMID 11567032]; FAAH [PMID 9122178, 9822713]; FAR1 [PMID 15220348]; FAR2; FASN [PMID 7567999]; GCAT; GLYAT.
ACSM6 catalyses a step that follows the step catalysed by GLYATL1; GLYATL2; GNPAT [PMID 9536089]; GNPNAT1; GPAM; GPAT2; GPAT3; GPAT4; HGSNAT; HIBCH [PMID 13457352]; HMGCR [PMID 10698924]; HMGCS1 [PMID 7913309]; HMGCS2 [PMID 7893153]; KAT2A [PMID 29211711]; LCLAT1; LPCAT1; LPCAT2; LPCAT3; LPCAT4; LRAT; MBOAT1; MBOAT2; MBOAT7; MOGAT1; MOGAT2.
ACSM6 catalyses a step that follows the step catalysed by MOGAT3; NAA20 [PMID 18570629]; NAA25 [PMID 18570629]; NAGS [PMID 7126172]; NAT1; NAT2; NAT8; NMT1; NMT2; SAT1 [PMID 7873553]; SAT2; SOAT1 [PMID 9020103, 9857049]; SOAT2 [PMID 9756920]; SPTLC1 [PMID 9363775]; SPTLC2 [PMID 9363775]; SPTLC3 [PMID 9363775]; SPTSSA [PMID 9363775].
ACSM6 catalyses a step that precedes the step catalysed by AK1; AK2; AK3 [PMID 218813, 7907320, 11470804, 11772874, 17278971, 18192838]; AK4; AK5 [PMID 10215863]; AK7; AK8; AMPD1; AMPD2 [PMID 7646062, 15646034]; AMPD3; NT5C1A [PMID 8967393, 11133996]; NT5C1B; NT5C2; NT5C3A; NT5E; SOAT1 [PMID 9020103].